pathway: Metabolism of xenobiotics by cytochrome P450

ModelSEED model template for Gram-negative bacteria, version 7. Each reaction is followed by the functional roles that bring it into a model.

NADPH + O2 + H+ + Naphthalene => H2O + NADP + (1R,2S)-Naphthalene epoxide (rxn04807; conditional)
GSH + (1R,2S)-Naphthalene epoxide <=> (1R)-Hydroxy-(2R)-glutathionyl-1,2-dihydronaphthalene (rxn04809; conditional)
NADPH + O2 + H+ + Naphthalene => H2O + NADP + (1S,2R)-Naphthalene epoxide (rxn04808; conditional)
GSH + (1S,2R)-Naphthalene epoxide <=> (1R)-Glutathionyl-(2R)-hydroxy-1,2-dihydronaphthalene (rxn04810; conditional)
NADPH + O2 + H+ + 1-Nitronaphthalene => H2O + NADP + 1-Nitronaphthalene-7,8-oxide (rxn04828; conditional)
GSH + 1-Nitronaphthalene-7,8-oxide <=> 1-Nitro-7-hydroxy-8-glutathionyl-7,8-dihydronaphthalene (rxn04830; conditional)
NADPH + O2 + H+ + 1-Nitronaphthalene => H2O + NADP + 1-Nitronaphthalene-5,6-oxide (rxn04829; conditional)
GSH + 1-Nitronaphthalene-5,6-oxide <=> 1-Nitro-5-hydroxy-6-glutathionyl-5,6-dihydronaphthalene (rxn04832; conditional)
NADPH + O2 + H+ + Bromobenzene => H2O + NADP + Bromobenzene-3,4-oxide (rxn04869; conditional)
GSH + Bromobenzene-3,4-oxide <=> 3,4-Dihydro-3-hydroxy-4-S-glutathionyl bromobenzene (rxn04872; conditional)
NADPH + O2 + H+ + Bromobenzene => H2O + NADP + Bromobenzene-2,3-oxide (rxn04871; conditional)
GSH + Bromobenzene-2,3-oxide <=> 2,3-Dihydro-2-S-glutathionyl-3-hydroxy bromobenzene (rxn04873; conditional)
Bromobenzene-3,4-oxide <=> 4-Bromophenol (rxn04876; gapfilling)
H2O + Bromobenzene-3,4-oxide <=> Bromobenzene-3,4-dihydrodiol (rxn04874; conditional)
Bromobenzene-2,3-oxide <=> 2-Bromophenol (rxn04877; gapfilling)
H2O + Bromobenzene-2,3-oxide <=> Bromobenzene-2,3-dihydrodiol (rxn04875; conditional)
NADPH + O2 + 4-Bromophenol => H2O + NADP + 4-Bromophenol-2,3-epoxide (rxn04878; conditional)
H+ + 4-Bromophenol-2,3-epoxide <=> 4-Bromocatechol (rxn04879; gapfilling)
NADPH + O2 + H+ + Benzpyrene => H2O + NADP + Benzo[a]pyrene-9,10-oxide (rxn04882; conditional)
NADPH + O2 + H+ + Benzpyrene => H2O + NADP + Benzo[a]pyrene-7,8-oxide (rxn04883; conditional)
H2O + Benzo[a]pyrene-7,8-oxide <=> Benzo[a]pyrene-7,8-diol (rxn04885; conditional)
GSH + Benzo[a]pyrene-7,8-diol <=> H2O + 7,8-Dihydro-7-hydroxy-8-S-glutathionyl-benzo[a]pyrene (rxn04887; conditional)
NADPH + O2 + H+ + Benzpyrene => H2O + NADP + Benzo[a]pyrene-4,5-oxide (rxn04884; conditional)
GSH + Benzo[a]pyrene-4,5-oxide <=> 4,5-Dihydro-4-hydroxy-5-S-glutathionyl-benzo[a]pyrene (rxn04886; conditional)
Benzo[a]pyrene-9,10-oxide <=> 9-Hydroxybenzo[a]pyrene (rxn04889; gapfilling)
NADPH + O2 + H+ + 9-Hydroxybenzo[a]pyrene => H2O + NADP + 9-Hydroxybenzo[a]pyrene-4,5-oxide (rxn04890; conditional)
NADPH + O2 + H+ + Vinylidene chloride => H2O + NADP + 2,2-Dichloroacetaldehyde (rxn04891; conditional)
GSH + 2,2-Dichloroacetaldehyde <=> S-(2,2-Dichloro-1-hydroxy)ethyl glutathione (rxn04894; conditional)
NADPH + O2 + H+ + Vinylidene chloride => H2O + NADP + 2,2-Dichlorooxirane (rxn04892; conditional)
GSH + 2,2-Dichlorooxirane <=> H+ + Cl- + 2-(S-Glutathionyl)acetyl chloride (rxn04895; conditional)
GSH + 2-(S-Glutathionyl)acetyl chloride <=> H+ + Cl- + 2-(S-Glutathionyl)acetyl glutathione (rxn07181; conditional)
H2O + 2-(S-Glutathionyl)acetyl glutathione <=> GSH + H+ + 2-S-Glutathionyl acetate (rxn04927; gapfilling)
NADPH + O2 + H+ + Vinylidene chloride => H2O + NADP + Chloroacetyl chloride (rxn04893; conditional)
GSH + Chloroacetyl chloride <=> H+ + Cl- + S-(2-Chloroacetyl)glutathione (rxn04896; conditional)
H2O + 2,2-Dichloroacetaldehyde <=> 2,2-Dichloro-1,1-ethanediol (rxn04898; gapfilling)
NADPH + O2 + H+ + TCE => H2O + NADP + TCE epoxide (rxn04901; conditional)
TCE epoxide <=> Dichloroacetyl chloride (rxn04905; gapfilling)
NADPH + O2 + H+ + TCE => H2O + NADP + Chloral (rxn04902; conditional)
GSH + TCE <=> H+ + Cl- + DCVG (rxn04903; conditional)
H2O + Chloral <=> Chloral hydrate (rxn04904; gapfilling)
NAD + Chloral hydrate <=> NADH + 2 H+ + Trichloroacetate (rxn04907; conditional)
NADH + H+ + Chloral hydrate <=> H2O + NAD + Trichloroethanol (rxn04908; conditional)
UDPglucuronate + Trichloroethanol <=> UDP + Urochloralic acid (rxn04909; conditional)
NADPH + O2 + 1,2-Dibromoethane => H2O + NADP + HBr + 2-Bromoacetaldehyde (rxn04915; conditional)
GSH + 2-Bromoacetaldehyde <=> H+ + HBr + S-(Formylmethyl)glutathione (rxn04919; conditional)
GSH + 1,2-Dibromoethane <=> H+ + 2 HBr + Glutathione episulfonium ion (rxn04916; conditional)
H2O + Glutathione episulfonium ion <=> H+ + S-(2-Hydroxyethyl)glutathione (rxn04920; gapfilling)
GSH + (1S,2R)-Naphthalene epoxide <=> (1S)-Hydroxy-(2S)-glutathionyl-1,2-dihydronaphthalene (rxn04811; conditional)
(1R,2S)-Naphthalene epoxide <=> 1-Naphthol (rxn04816; gapfilling)
(1S,2R)-Naphthalene epoxide <=> 1-Naphthol (rxn04817; gapfilling)
(1R,2S)-Naphthalene epoxide <=> 2-Naphthol (rxn04818; gapfilling)
NADPH + O2 + H+ + 2-Naphthol => H2O + NADP + 1,2-Naphthalenediol (rxn04827; conditional)
(1S,2R)-Naphthalene epoxide <=> 2-Naphthol (rxn04819; gapfilling)
H2O + (1R,2S)-Naphthalene epoxide <=> 1,2-Dihydronaphthalene-1,2-diol (rxn04820; conditional)
NADP + 1,2-Dihydronaphthalene-1,2-diol <=> NADPH + H+ + 1,2-Naphthalenediol (rxn04822; conditional)
H2O + (1S,2R)-Naphthalene epoxide <=> 1,2-Dihydronaphthalene-1,2-diol (rxn04821; conditional)
NADPH + O2 + H+ + 1,2-Dihydronaphthalene-1,2-diol => H2O + NADP + 1,2-Dihydroxy-3,4-epoxy-1,2,3,4-tetrahydronaphthalene (rxn04823; conditional)
GSH + 1-Nitronaphthalene-7,8-oxide <=> 1-Nitro-7-glutathionyl-8-hydroxy-7,8-dihydronaphthalene (rxn04831; conditional)
GSH + 1-Nitronaphthalene-5,6-oxide <=> 1-Nitro-5-glutathionyl-6-hydroxy-5,6-dihydronaphthalene (rxn04833; conditional)
H2O + 1-Nitronaphthalene-5,6-oxide <=> 1,2-Dihydro-5-nitro-1,2-naphthalenediol (rxn04834; conditional)
NADPH + O2 + H+ + Benzo[a]pyrene-7,8-diol => H2O + NADP + Benzo[a]pyrene-7,8-dihydrodiol-9,10-oxide (rxn04888; conditional)